# ompW

Organism: Escherichia coli K-12 MG1655
Source: RegulonDB 14.5
Location: 1314020-1314658, forward strand
Promoter sequences: the transcription start is the capital letter

Genes in order:
1. ompW (b1256): outer membrane protein W

Transcription units:
- ompW, from promoter ompWp, start -29 from ompW, sequence tcatatgtaatgtgatctatgtaggatcatttgttactccaatgtaggtatattcgtcacGtttttataaccataacgacg; activated by [2Fe-2S] cluster, FNR; repressed by FNR, ArcA-phosphorylated, CRP-cyclic-AMP, NarL-phosphorylated, SoxS, RybB, MicA. Weak evidence, PMID 24444297, 32385082, 31634530.
